# dopamine 7tm a
Organism: Homo sapiens
Source: HPMR, functional category of intercellular communication
Parent category: receptor

Members (5):
DRD1, DRD2, DRD3, DRD4, DRD5